Metabolic adaptations in cancer cells
Unraveling molecular interconnections and identifying potential therapeutic targets of significance in obesity-cancer link. Alanoud Abdulla, et al. J Natl Cancer Cent. 2025 Feb;5(1). PMC11873641, F1

Overview of metabolic adaptations in cancer cells. Cancer cells exhibit distinct metabolic alterations to support their growth and survival. This illustration elucidates the key pathways and mechanisms involved. Cancer cells acquire FAs through de novo lipogenesis (where FAs are synthesized within the cell) and exogenous uptake (wherein FAs are absorbed from the tumor microenvironment, facilitated by transporters like CD36, FATPs, and FABPpm). Once inside, FAs are primarily stored in lipid droplets. These FAs can be metabolized to produce NADPH and acetyl-CoA via the β-oxidation process. Cancer cells metabolize glucose, glutamine, and acetate as primary substrates to produce citrate. Citrate is converted into palmitate through enzymatic reactions catalyzed by ACLY, ACC, and FASN. Subsequently, palmitate undergoes various modifications like desaturation and elongation, resulting in a diverse range of lipid species. Instead of the traditional pathway that leads to palmitoleate production, an alternative route exists where palmitate is desaturated to yield sapienate, primarily through the action of the FADS2 enzyme. ACC, acetyl-CoA carboxylase; ACSS2, acyl-CoA synthetase short-chain family member 2; ACLY, ATP–citrate lyase; CD36, cluster of differentiation 36; CDP, cytidine diphosphate; DAG, diacylglycerol; ELOVLs, elongation of very long-chain fatty acid protein; FAs, fatty acids; FABPpm, fatty acid-binding protein; FADS2, fatty acid desaturase 2; FASN, fatty acid synthase; FATPs, fatty acid transport proteins; GLS, glutaminase; GLUT1, glucose transporter 1; IDH, isocitrate dehydrogenase; LDLR, low density lipoprotein receptor; MCT, monocarboxylate transporter; MUFAs, monounsaturated fatty acids; NADPH, nicotinamide adenine dinucleotide phosphate; PA, phosphatidic acid; PE, phosphatidylethanolamine; PG, phosphatidylglycerol; PS, phosphatidylserine; PUFAs, polyunsaturated fatty acids; SCD, stearoyl-CoA desaturase-1; TAG, triacylglycerol

Text mining of the figure suggests these Homo sapiens genes: LDLR, CD36, FAS, ACSS2, FADS2, SCD, IDH2, IDH1, ACLY
